Erythromycin ethylsuccinate (JP19/USP)
KEGG drug D01361
Also called: E.E.S. (TN); Eryped (TN); Erythrocin W (TN)

[Properties]
* Formula: C43H75NO16
* Exact mass: 861.5086
* Mol weight: 862.05

[Efficacy]
* Antibacterial, Protein biosynthesis inhibitor

[Diseases]
* Listeriosis
* Pertussis
* Diphtheria
* Amebiasis
* Syphilis
* Legionnaires' disease

[Targets]
* 50S ribosomal subunit

[Pathways of the targets]
* Ribosome (ko03010)

[Metabolism]
* Enzyme: CYP3A

[Interactions]
* CYP inhibition: CYP3A
* Transporter inhibition: ABCB1

[Class]
* Antibacterial
* DG01551  Macrolide antibiotic
* DG01874  14-membered ring macrolide antibiotic
* Metabolizing enzyme substrate
* DG01633  CYP3A/CYP3A4 substrate
* Metabolizing enzyme inhibitor
* DG02852  CYP3A/CYP3A4 inhibitor
* Transporter inhibitor
* DG01622  ABCB1 inhibitor

[Classification]
* Anatomical Therapeutic Chemical (ATC) classification > D DERMATOLOGICALS > D10 ANTI-ACNE PREPARATIONS > D10A ANTI-ACNE PREPARATIONS FOR TOPICAL USE > D10AF Antiinfectives for treatment of acne > D10AF02 Erythromycin
* Anatomical Therapeutic Chemical (ATC) classification > J ANTIINFECTIVES FOR SYSTEMIC USE > J01 ANTIBACTERIALS FOR SYSTEMIC USE > J01F MACROLIDES, LINCOSAMIDES AND STREPTOGRAMINS > J01FA Macrolides > J01FA01 Erythromycin
* Anatomical Therapeutic Chemical (ATC) classification > S SENSORY ORGANS > S01 OPHTHALMOLOGICALS > S01A ANTIINFECTIVES > S01AA Antibiotics > S01AA17 Erythromycin
* USP drug classification > Antibacterials > Macrolides > Erythromycin
* USP drug classification > Dermatological Agents > Topical Anti-infectives > Antibacterials, Dermatological > Erythromycin
* USP drug classification > Ophthalmic Agents > Ophthalmic Anti-Infectives > Antibacterials, Ophthalmic > Erythromycin
* Therapeutic category of drugs in Japan > 6  Agents against pathologic organisms and parasites > 61  Antibiotics > 614  Acting mainly on gram-positive bacteria and mycoplasma > 6141  Erythromycins
* Drug groups > Antibacterial > DG01551  Macrolide antibiotic > DG01874  14-membered ring macrolide antibiotic > DG00436  Erythromycin
* Drug groups > Metabolizing enzyme substrate > DG01633  CYP3A/CYP3A4 substrate > DG00436  Erythromycin
* Drug groups > Metabolizing enzyme inhibitor > DG02852  CYP3A/CYP3A4 inhibitor > DG00436  Erythromycin
* Drug groups > Transporter inhibitor > DG01622  ABCB1 inhibitor > DG00436  Erythromycin
* Antimicrobials > Antibacterials > Protein biosynthesis inhibitor > Macrolide
* Drugs listed in the Japanese Pharmacopoeia > Chemicals
* Drug metabolizing enzymes and transporters [br08309.html] > Drug metabolizing enzymes
* Drug metabolizing enzymes and transporters [br08309.html] > Drug transporters
* Prodrugs [br08324.html]

[Comment]
* Active form of prodrug: Erythromycin
* Same as: C12796
* Therapeutic category: 6141
* ATC code: D10AF02 J01FA01 S01AA17
* Chemical structure group: DG00436
* Product (DG00436): D00140<JP/US> D01361<JP/US> D02009<JP/US> D02184<JP>

[Cross-references]
* CAS: 1264-62-6
* PubChem: 7848424
* ChEBI: 31555
* LigandBox: D01361
* J-GLOBAL: J217.089B
